Pathway figure: Mechanisms by which hepatic insulin resistance and hormone inactivation disorders contribute to ovarian dysfunction
Paper: Peripheral organ crosstalk in the regulation of ovarian endocrine function and reproductive homeostasis. Lixuan Huang, et al. Life Med. 2025 Dec;4(6). PMC12732670, F5
Candidate Homo sapiens genes, from OCR of the figure and alias matching: SHBG, CYP2B6, NFKB1, TNF, IL6, IL1A, IL1B, CXCL8, SLC35A2, UGT1A, UGT1A1, UGT1A2P, UGT1A3, UGT1A4, UGT1A5, UGT1A6, UGT1A7, UGT1A8, UGT1A9, UGT1A10, UGT1A11P, UGT1A12P, UGT1A13P, UGT2A1, UGT2A2, UGT2A3, UGT2B4, UGT2B7, UGT2B10, UGT2B11, UGT2B15, UGT2B17, UGT2B24P, UGT2B25P, UGT2B26P, UGT2B27P, UGT2B28, UGT2B29P, UGT3A1, UGT3A2, UGT8, SEMA6A

Caption: Mechanisms by which hepatic insulin resistance and hormone inactivation disorders contribute to ovarian dysfunction.Hyperinsulinemia promotes androgen production by theca and granulosa cells while inhibiting the synthesis of SHBG, leading to increased bioavailability of free testosterone and elevated ovarian androgen exposure. Meanwhile, chronic hyperglycemia resulting from insulin resistance further exacerbates ovarian dysfunction by impairing granulosa cell differentiation, promoting follicular atresia, and inducing chromosomal instability. In addition, hepatic hormone inactivation disorders also affect ovarian function. During the first phase (Phase I) of estrogen metabolism, hydroxylation is catalyzed by cytochrome P450 enzymes, followed by glucuronidation and sulfation reactions during the second phase (Phase II) to facilitate the biliary and hepatic excretion of metabolites and maintain hormonal homeostasis. When this metabolic process is impaired, intermediate metabolites such as 2-hydroxyestradiol and 4-hydroxyestradiol accumulate, accelerating ovarian aging. These metabolites activate the NF-κB signaling pathway in the ovary, increase the production of reactive oxygen species (ROS), and induce the release of pro-inflammatory cytokines (e.g. TNF-α, IL-1β, IL-6, IL-8), thereby creating a chronic inflammatory microenvironment that further damages ovarian function
